Shugoshins function as a guardian for chromosomal stability in nuclear division
Shugoshins function as a guardian for chromosomal stability in nuclear division. Yixin Yao, et al. Cell Cycle. 2012 Jul 15;11(14):2631-2642. PMC3850027, F2

Figure 2. Subcellular localization of mammalian Shugoshins. (A) Subcellualr localization of human Sgo1 and its major splicing variant during the cell cycle. Sgo1 is loaded on to the centromeric region as early as in late S phase. Centromeric Sgo1 peaks at early mitosis and retained until the anaphase onset. sSgo1, the major splicing variant, is primarily localized to the spindle pole although its localization dynamics during the cell cycle remains unclear. (B) A detailed view of Sgo2 localization at the centromere. During prophase, Sgo2 is localized to the inner centromere, directly protecting cohesin from the proteolytic cleavage. As mitosis progresses, Sgo2 relocates to the kinetochore and is eventually removed and degraded by the APC/C-dependent pathway. Removal of centromeric cohesin is an essential step for chromosome segregation at the anaphase onset.

Possible Homo sapiens genes, matched automatically to the figure's text: DCTN2, SUMO3, PAFAH1B1, GNAL, RAD21, BUB1, CENPH, KIF22, MAD2L1, SMC1A, PSEN1, PSEN2, CENPC, ZW10, SMC3, BUB1B, BUB3, SGO2, SUGT1, CENPE, GNAS, SGO1, CENPF
